MNXR169702: reaction in the MetaNetX namespace

Reaction: urate + H(+) + O2 + NADPH = (S)-5-hydroxyisourate + NADP(+) + H2O
Mass and charge balanced.
Compounds:
- urate (MNXM1105965; chebi:17775), C5H4N4O3, charge 0, SMILES O=C1NC(=O)C2=C(N1)NC(=O)N2
- H(+) (MNXM1; mnx:PROTON), H, charge 1, SMILES [H+]
- O2 (MNXM735438; chebi:15379), O2, charge 0, SMILES O=O
- NADPH (MNXM738702; chebi:57783), C21H26N7O17P3, charge -4, SMILES NC(=O)C1=CN([C@@H]2O[C@H](COP(=O)([O-])OP(=O)([O-])OC[C@H]3O[C@@H](N4C=NC5=C4N=CN=C5N)[C@H](OP(=O)([O-])[O-])[C@@H]3O)[C@@H](O)[C@H]2O)C=CC1
- (S)-5-hydroxyisourate (MNXM1137; metacycM:5-HYDROXYISOURATE), C5H4N4O4, charge 0, SMILES O=C1N=C2NC(=O)N[C@@]2(O)C(=O)N1
- NADP(+) (MNXM5; chebi:58349), C21H25N7O17P3, charge -3, SMILES NC(=O)C1=CC=C[N+]([C@@H]2O[C@H](COP(=O)([O-])OP(=O)([O-])OC[C@H]3O[C@@H](N4C=NC5=C4N=CN=C5N)[C@H](OP(=O)([O-])[O-])[C@@H]3O)[C@@H](O)[C@H]2O)=C1
- H2O (WATER; mnx:WATER), H2O, charge 0, SMILES [H]O[H]

The same reaction in each source database:
- Rhea 51532: urate + NADPH + O2 + H(+) = 5-hydroxyisourate + NADP(+) + H2O
